Pathway figure: Representation of part of phenylpropanoids and oleuropein biosynthetic pathway in olive fruits
Paper: Combined Transcriptomic and Metabolomic Approach Revealed a Relationship between Light Control, Photoprotective Pigments, and Lipid Biosynthesis in Olives. Tiziana Maria Sirangelo, et al. Int J Mol Sci. 2023 Oct;24(19):14448. PMC10572622, F3
Possible Homo sapiens genes, matched automatically to the figure's text: EDA, DES, NES

Caption: Representation of part of phenylpropanoids and oleuropein biosynthetic pathway in olive fruits. For each enzymatic step, rectangular boxes outlined in green and red indicate up- and down-regulated genes in ‘Cellina di Nardò’ vs. ‘Salella’ comparison, respectively. Heat map of transcript expression for each DEG was reported. The green dots indicate the metabolites more accumulated in ‘Cellina di Nardò’ with respect to ‘Salella’. The solid arrows indicate the consequential processes, and the dashed arrows represent those processed with unknown intermediates. Fold Change (FC).
